Lysosomal pathway to apoptosis mediated by the accumulation of aggregated proteins following metabolic incorporation of DOPA
Tyrosine Modifications in Aging. Maria B. Feeney, et al. Antioxid Redox Signal. 2012 Dec 1;17(11):1571-1579. PMC3448938, FIG. 5

Lysosomal pathway to apoptosis mediated by the accumulation of aggregated proteins following metabolic incorporation of DOPA. Figure based on information from Refs. and .

Possible Homo sapiens genes, matched automatically to the figure's text: CASP2, BID, HMOX2, CASP14, CASP7, CASP1, CASP12, CASP8, CASP5, CASP6, CASP9, BAX, CASP10, CASP4, CASP3
